DDX4
Organism: Homo sapiens
Identifier: Q9NQI0
Protein name: Probable ATP-dependent RNA helicase DDX4

Regulation collected from pathway and interaction resources:
Signalling regulators without a cited paper, each activates DDX4: CDK4, DYRK4, RPS6KA2, WEE1 [Wang]
FOXP3 (Forkhead box protein P3) regulates transcription of DDX4 [HTRIdb; PMID 20554955]
Binding partners, no direction known: PIWIL2 [HPRD, SPIKE; PMID 14736746]

Intercellular roles and location: intracellular